An enzyme class
Reactions measured:
- Isopentenyl diphosphate <-> Dimethylallyl diphosphate

EC 5.3.3.2, isopentenyl-diphosphate Delta-isomerase (SABIO-RK enzyme)
Other names: isopentenyl-diphosphate Delta3-Delta2-isomerase; isopentenylpyrophosphate Delta-isomerase; methylbutenylpyrophosphate isomerase; isopentenylpyrophosphate isomerase
Class: Isomerases > Intramolecular oxidoreductases > Transposing C=C Bonds